Enzyme: fructuronate reductase
EC 1.1.1.57
Class: Oxidoreductases > Acting on the CH-OH group of donors > With NAD+ or NADP+ as acceptor
Systematic name: D-mannonate:NAD+ 5-oxidoreductase
Also called: mannonate oxidoreductase; mannonic dehydrogenase; D-mannonate dehydrogenase; D-mannonate:NAD+ oxidoreductase

[Reaction]
- D-mannonate + NAD+ = D-fructuronate + NADH + H+

[Reactions in KEGG]
- D-Mannonate + NAD+ <=> D-Fructuronate + NADH + H+ (R02454)

[Substrates]
- D-mannonate; NAD+

[Products]
- D-fructuronate; NADH; H+

[Pathways]
- Pentose and glucuronate interconversions (map00040)
- Metabolic pathways (map01100)

[Comment]
- Also reduces D-tagaturonate.

[Orthologs]
- fructuronate reductase (uxuB, K00040): E. coli ydfI, uxuB

[History]
- EC 1.1.1.57 created 1965

[References]
- HICKMAN J and ASHWELL G. Uronic acid metabolism in bacteria. II. Purification and properties of D-altronic acid and D-mannonic acid dehydrogenases in Escherichia coli. J Biol Chem 235:1566-70 (1960) PMID:14401695
- KILGORE WW and STARR MP. Catabolism of galacturonic and glucuronic acids by Erwinia carotovora. J Biol Chem 234:2227-35 (1959) PMID:14409051
